Glucose-6-phosphate isomerase (gene PGI, UniProt Q1JNM4, HMDBP13141); also called GPI, Phosphoglucose isomerase, Phosphohexose isomerase, PGI, PHI

Organism: Streptococcus pyogenes MGAS9429
EC: 5.3.1.9
Domains: PGI (PF00342)

Reactions
Glucose 6-phosphate = Fructose 6-phosphate (experimental data)
Glucose 6-phosphate = beta-D-Glucose 6-phosphate (experimental data; R02739)
Glucose 6-phosphate = Beta-D-Fructose 6-phosphate (experimental data; R02740)
beta-D-Glucose 6-phosphate = Beta-D-Fructose 6-phosphate (experimental data; R03321)

Pathways
Amino sugar and nucleotide sugar metabolism (map00520); Biosynthesis of secondary metabolites (map01110); Carbon metabolism (map01200); glycolysis; Glycolysis / Gluconeogenesis (map00010); Microbial metabolism in diverse environments (map01120); Pentose phosphate pathway (map00030); Starch and sucrose metabolism (map00500)

Gene Ontology
Biological process: gluconeogenesis; glycolysis
Cellular component: cytoplasm
Molecular function: glucose-6-phosphate isomerase activity

References
PMID 16636287